A drug

## Properties
  Formula: C16H17N3O5. 2Na
  Exact mass: 377.0964
  Mol weight: 377.30

## Efficacy
  Antineoplastic, Immunomodulator, Angiogenesis inhibitor

This drug is Oglufanide disodium (USAN).
KEGG drug D05235
Also called: Glufanide disodium

## Comment
  Treatment of Kaposi's sarcoma and solid tumor cancers

## Cross-references
  CAS: 237068-57-4
  PubChem: 47206954
  LigandBox: D05235
